Bicarbonates
Bos taurus, Comparative Toxicogenomics Database, MeSH D001639

Bicarbonates results in increased activity of protein:
- ADCY10 (PMID 12519749)

Bicarbonates results in increased expression of mRNA:
- ADCY10 (PMID 15117409)

Bicarbonates results in increased phosphorylation of protein:
- CFTR (PMID 12519749)

Interactions in context:
- [Bicarbonates co-treated with sodium bisulfite] results in increased phosphorylation of CFTR protein (PMID 12519749)
- Bicarbonates inhibits the reaction [Copper results in increased activity of SOD1 protein] (PMID 17070914)
